(+)-DCA-CL (cpd31634) in ModelSEED biochemistry

formula C20H17O7, charge -1, mass 369.35; SMILES COc1cc([C@H]2Oc3c(OC)cc(/C=C/C(=O)[O-])cc3[C@@H]2C=O)ccc1O; InChIKey WJCNWNKOLJMKJE-ZMOFONSMSA-M

Synonyms: (+)-dehydrodiconiferyl acid aldehyde; (+)-dehydrodiconiferyl acid aldehyde(1-); (+)-dehydrodiconiferyl acid ketone; (2E)-3-[(2S,3S)-3-formyl-2-(4-hydroxy-3-methoxyphenyl)-7-methoxy-2,3-dihydro-1-benzofuran-5-yl]prop-2-enoate

MetaCyc CPD-18964; ChEBI 131936

Formed in:
- ETR-Quinones + (+)-DCA-C <=> ETR-Quinols + (+)-DCA-CL (rxn42419)
- (+)-dehydrodiconiferyl acid gem-diol => H2O + (+)-DCA-CL (rxn42872)
- a_quinone + (+)-DCA-C <=> (+)-DCA-CL + a quinol (rxn52850)
Consumed in:
- H2O + a_quinone + (+)-DCA-CL <=> H+ + (+)-DCA-CC + a quinol (rxn52851)